Naa10 (MGI:MGI:1915255)
GO-CAM causal activity model. Organism: Mus musculus.

Annotated activities:
- Naa10 has N-acetyltransferase activity [direct assay: PMID 12888564]
- Naa10 has protein binding; input Naa15 [physical interaction: PMID 12888564]
Other statements:
- Naa10 (located in cytoplasm) [direct assay: PMID 12888564]